Relations of Homo sapiens RPS27AP12 in Comparative Toxicogenomics Database, through Pathway Commons

RPS27AP12 is affected by chloropicrin [PMID 26352163].